A drug

Properties:
Formula: C26H40O3
Exact mass: 400.2977
Mol weight: 400.59

Efficacy:
Replenisher (androgen), Androgen receptor agonist

Diseases:
Hypogonadotropic hypogonadism
Mmmary cancer

Targets:
NR3C4 (AR)

Pathways of the targets:
Oocyte meiosis (hsa04114)
Pathways in cancer (hsa05200)

Class:
Hormonal agent
DG01590  Androgen receptor agonist
DG02006  Testosterone

The drug described above: Testosterone enanthate (JP18/USP)
KEGG drug D00958
Also called: Delatestryl (TN)

Classification:
Anatomical Therapeutic Chemical (ATC) classification > G GENITO URINARY SYSTEM AND SEX HORMONES > G03 SEX HORMONES AND MODULATORS OF THE GENITAL SYSTEM > G03B ANDROGENS > G03BA 3-oxoandrosten (4) derivatives > G03BA03 Testosterone
USP drug classification > Hormonal Agents, Stimulant/Replacement/Modifying (Sex Hormones/Modifiers) > Androgens > Testosterone
Therapeutic category of drugs in Japan > 2  Agents affecting individual organs > 24  Hormones > 246  Androgen preparations > 2461  Testosterones
Drug groups > Hormonal agent > DG01590  Androgen receptor agonist > DG00460  Testosterone
Drug groups > Hormonal agent > DG02006  Testosterone > DG00460  Testosterone
Target-based classification of drugs > Nuclear receptors > Estrogen like receptors > 3-Ketosteroid receptor > NR3C4 (AR)
Drugs listed in the Japanese Pharmacopoeia > Chemicals

Comment:
Same as: C08157
Therapeutic category: 2461
ATC code: G03BA03
Chemical structure group: DG00460
Product (DG00460): D00075<US> D00957<US> D00958<JP/US> D06087<US>
Product (mixture): D04454<JP>

Cross-references:
CAS: 315-37-7
PubChem: 7848021
ChEBI: 9464
LigandBox: D00958
NIKKAJI: J5.664B
